MNXR191190: Microsomal Epoxide Hydrolase

Reaction: (9R,10S)-9(10)-EpOME + H2O = 9,10-dihydroxy-(12Z)-octadecenoate + H(+)
Mass and charge balanced.
Compounds:
- (9R,10S)-9(10)-EpOME (MNXM1108384; chebi:86022), C18H32O3, charge 0, SMILES CCCCC/C=C\C[C@@H]1O[C@@H]1CCCCCCCC(=O)O
- H2O (WATER; mnx:WATER), H2O, charge 0, SMILES [H]O[H]
- 9,10-dihydroxy-(12Z)-octadecenoate (MNXM1371823; chebi:84027), C18H33O4, charge -1, SMILES CCCCC/C=C\CC(O)C(O)CCCCCCCC(=O)[O-]
- H(+) (MNXM1; mnx:PROTON), H, charge 1, SMILES [H+]
EC numbers: 3.3.2.-; 3.3.2.10 (soluble epoxide hydrolase)

The same reaction in each source database:
- BiGG RE3259C (Microsomal Epoxide Hydrolase): 9,10-hydroxyoctadec-12(Z)-enoate = H2O H2O + 9(10)-EpOME
- BiGG RE3259R (RE3259): 9,10-hydroxyoctadec-12(Z)-enoate = H2O H2O + 9(10)-EpOME
- KEGG R07122 (9(10)-EpOME hydrolase): 9(10)-EpOME + H2O <=> 9,10-DHOME
- SABIO-RK 7625: H2O + 9(10)-EpOME = 9,10-DHOME
- ModelSEED rxn04925 (9(10)-EpOME hydrolase; R07122): H2O + 9(10)-EpOME = 9,10-DHOA
